hsa-miR-1915-5p
Homo sapiens, miRTarBase

Content: experimentally tested microRNA to target interactions; genes are those of the organism named

Weak evidence from CLASH, PMID 23622248 (5):
- CAPZB (capping actin protein of muscle Z-line subunit beta)
- FAM110D (family with sequence similarity 110 member D)
- RPS23 (ribosomal protein S23)
- RUNDC1 (RUN domain containing 1)
- UBE2H (ubiquitin conjugating enzyme E2 H)

Weak evidence from HITS-CLIP, PMID 19536157 (14):
- B4GALNT3 (beta-1,4-N-acetyl-galactosaminyltransferase 3)
- BCLAF3 (BCLAF1 and THRAP3 family member 3)
- BHLHA15 (basic helix-loop-helix family member a15)
- CDH5 (cadherin 5)
- CRCP (CGRP receptor component)
- GMPR (guanosine monophosphate reductase)
- HOXC8 (homeobox C8)
- IGF2 (insulin like growth factor 2)
- MAPT (microtubule associated protein tau)
- NTMT1 (N-terminal Xaa-Pro-Lys N-methyltransferase 1)
- SNX8 (sorting nexin 8)
- TNRC6C (trinucleotide repeat containing adaptor 6C)
- TRIM67 (tripartite motif containing 67)
- ZBTB43 (zinc finger and BTB domain containing 43)

Weak evidence from HITS-CLIP, PMID 23313552 (1):
CCND1

Weak evidence from HITS-CLIP, PMID 23824327 (25):
- OMA1 (OMA1 zinc metallopeptidase)
- DAZAP2 (DAZ associated protein 2)
- GDE1 (glycerophosphodiester phosphodiesterase 1)
- STON2 (stonin 2)
- MACROD2 (mono-ADP ribosylhydrolase 2)
- GK5 (glycerol kinase 5)
- CATSPER4 (cation channel sperm associated 4)
- NRXN3 (neurexin 3)
- PHLDA3 (pleckstrin homology like domain family A member 3)
- OCIAD2 (OCIA domain containing 2)
- AHSA2P (activator of HSP90 ATPase homolog 2, pseudogene)
- ABI2 (abl interactor 2)
- RBM28 (RNA binding motif protein 28)
- PDRG1 (p53 and DNA damage regulated 1)
- POU2F1 (POU class 2 homeobox 1)
- MED16 (mediator complex subunit 16)
- PRPSAP1 (phosphoribosyl pyrophosphate synthetase associated protein 1)
- ODF4 (outer dense fiber of sperm tails 4)
- ZNF85 (zinc finger protein 85)
- TLX1 (T cell leukemia homeobox 1)
- FSIP2 (fibrous sheath interacting protein 2)
- MPV17L (MPV17 mitochondrial inner membrane protein like)
- TOMM20 (translocase of outer mitochondrial membrane 20)
- FGF10 (fibroblast growth factor 10)
- SHISA6 (shisa family member 6)

Weak evidence from PAR-CLIP, PMID 20371350 (1):
- SSBP4 (single stranded DNA binding protein 4)

Weak evidence from PAR-CLIP, PMID 21572407 (3):
MED29, KYAT3, SZRD1

Weak evidence from PAR-CLIP, PMID 22012620 (2):
CALM1, UTRN

Weak evidence from PAR-CLIP, PMID 23446348 (3):
H1-0 POLR3G ZNF354B

Weak evidence from PAR-CLIP, PMID 23592263 (2):
TPP1 ZNF845

Weak evidence from PAR-CLIP, PMID 23708386 (1):
- CERS4 (ceramide synthase 4)

Weak evidence from PAR-CLIP, PMID 26701625 (3):
- BCL2L1 (BCL2 like 1)
- LYPLA2 (lysophospholipase 2)
- RGP1 (RGP1 partner of RAB6A GEF complex)

Weak evidence from PAR-CLIP, PMID 27292025 (1):
- LINC01556 (long independently transcribed non-coding RNA 1556)
